Reaction: H(+) [side 1] + N-acetyl-beta-D-glucosamine [side 2] + ADP [side 1] + phosphate [side 1] = N-acetyl-beta-D-glucosamine [side 1] + ATP [side 1] + H2O [side 1]
Mass and charge balanced. Transport between compartments.
Compounds:
- H(+) (MNXM1; mnx:PROTON), H, charge 1, SMILES [H+]
- N-acetyl-beta-D-glucosamine (MNXM2138; chebi:28009), C8H15NO6, charge 0, SMILES CC(=O)N[C@@H]1[C@@H](O)[C@H](O)[C@@H](CO)O[C@H]1O
- ADP (MNXM40333; chebi:456216), C10H12N5O10P2, charge -3, SMILES NC1=NC=NC2=C1N=CN2[C@@H]1O[C@H](COP(=O)([O-])OP(=O)([O-])[O-])[C@@H](O)[C@H]1O
- phosphate (MNXM9; chebi:43474), HO4P, charge -2, SMILES [H]OP(=O)([O-])[O-]
- ATP (MNXM3; chebi:30616), C10H12N5O13P3, charge -4, SMILES NC1=NC=NC2=C1N=CN2[C@@H]1O[C@H](COP(=O)([O-])OP(=O)([O-])OP(=O)([O-])[O-])[C@@H](O)[C@H]1O
- H2O (WATER; mnx:WATER), H2O, charge 0, SMILES [H]O[H]

The same reaction in each source database:
- ModelSEED: H2O [inside] + ATP [inside] + N-Acetyl-beta-D-glucosamine [inside] = ADP [inside] + Phosphate [inside] + H+ [inside] + N-Acetyl-beta-D-glucosamine [outside]

Names: TRANS-RXN0-210.cp

Source identifiers: ModelSEED rxn29114
MetaNetX MNXR178655
